Identified proteins within the primary metabolism
Proteome analysis of Aspergillus niger: Lactate added in starch-containing medium can increase production of the mycotoxin fumonisin B2 by modifying acetyl-CoA metabolism. Louise M Sørensen, et al. BMC Microbiol. 2009;9:255-255. PMC2807875, F6

Identified proteins within the primary metabolism. Pathway map showing an outline of the glycolysis, the pentose phosphate pathway, pyruvate metabolism, the tricarboxylic acid cycle and ammonium assimilation enzymes with the identified proteins indicated. Modified from map of A. niger metabolism published by Andersen et al []. 13PDG: 1,3-bisphospho-D-glycerate, 2PG: 2-phospho-D-glycerate, 3PG: 3-phospho-D-glycerate, AC: acetate, ACAL: acetaldehyde, ACCOA: acetyl coenzyme A, ACO: cis-aconitate, AKG: 2-oxoglutarate, CIT: citrate, D6PGC: 6-phospho-D-gluconate, D6PGL: d-glucono-1,5-lactone 6-phosphate, E4P: D-erythrose 4-phosphate, ETH: ethanol, F6P: beta-D-fructose 6-phosphate, FDP: beta-D-fructose 1,6-bisphosphate, FUM: fumarate, G6P: alpha-D-glucose 6-phosphate, GLC: alpha-D-glucose, GLN:L-glutamine, GLU: L-glutamate, I1P:1D-inositol 3-phosphate, ICIT: isocitrate, MAL: (S)-malate, OA: oxaloacetate, PEP: phosphoenolpyruvate, PYR: pyruvate, R5P: D-ribose 5-phosphate, RL5P: D-ribulose 5-phosphate, S7P: sedoheptulose 7-phosphate, SUCC: succinate, SUCCoA: succinyl coenzyme A, T3P1: D-glyceraldehyde 3-phosphate, T3P2: glycerone phosphate (DHAP), XUL5P:D-xylulose 5-phosphate.
